Reaction: prostaglandin F2alpha + NADP(+) = H(+) + prostaglandin E2 + NADPH
Mass and charge balanced.

The same reaction in each source database:
- BiGG: Nicotinamide adenine dinucleotide phosphate + Prostaglandin F2alpha = H+ + Nicotinamide adenine dinucleotide phosphate - reduced + Prostaglandin E2
- KEGG: Prostaglandin F2alpha + NADP+ <=> Prostaglandin E2 + NADPH + H+
- MetaCyc: prostaglandin F2alpha + NADP+ <= NADPH + prostaglandin E2 + H+
- Rhea: prostaglandin F2alpha + NADP(+) = prostaglandin E2 + NADPH + H(+)
- SABIO-RK: NADP+ + Prostaglandin F2alpha = H+ + NADPH + Prostaglandin E2
- ModelSEED: NADP + PGF2a = NADPH + H+ + Dinoprostone
- ModelSEED: NADPH + H+ + Dinoprostone = NADP + PGF2a
- VMH: h + Nicotinamide adenine dinucleotide phosphate - reduced + prostaglandin E2(1-) => Nicotinamide adenine dinucleotide phosphate + prostaglandin F2alpha(1-)

Names: Carbonyl reductase [NADPH] 1; (5Z,13E)-(15S)-9alpha,11alpha,15-trihydroxyprosta-5,13-dienoate:NADP+ 9-oxidoreductase; prostaglandin F2alpha:NADP+ oxidoreductase; (5Z,13E)-(15S)-9alpha,11alpha,15-trihydroxyprosta-5,13-; 9-keto-prostaglandin E2 reductase; 9-ketoprostaglandin reductase; PGE-9-ketoreductase; PGE2 9-oxoreductase; PGE2-9-OR; PGE2-9-ketoreductase; Prostaglandin F2alpha:NADP+ oxidoreductase; R02581; dienoate:NADP+ 9-oxidoreductase; prostaglandin 9-ketoreductase; prostaglandin E 9-ketoreductase; prostaglandin E2-9-oxoreductase; prostaglandin-E2 9-reductase; reductase, 15-hydroxy-9-oxoprostaglandin; rxn724_x; rxn724_m; carbonyl reductase (NADPH)
EC numbers: 1.1.1.184 (carbonyl reductase (NADPH)); 1.1.1.189 (prostaglandin-E2 9-reductase)
Source identifiers: BiGG CBR2, KEGG R02581, MetaCyc PROSTAGLANDIN-E2-9-REDUCTASE-RXN, Rhea 24508, SABIO-RK 2488, ModelSEED rxn01881, ModelSEED rxn33360, ModelSEED rxn33373, VMH CBR2
MetaNetX MNXR190770
